Hydrogen Peroxide (part 13 of 23)
Homo sapiens, Comparative Toxicogenomics Database, MeSH D006861

- Hydrogen Peroxide affects arginine metabolic process, in Myocytes, Cardiac, Cell Line, Transformed (PMID 35227738)
- [Hydrogen Peroxide affects arginine metabolic process] which results in increased abundance of Agmatine, in Myocytes, Cardiac, Cell Line, Transformed (PMID 35227738)
- 2-(4-morpholinyl)-8-phenyl-4H-1-benzopyran-4-one inhibits the reaction [kahweol inhibits the reaction [Hydrogen Peroxide results in decreased ATP biosynthetic process]], in Neurons, Cell Line, Tumor, Mitochondria (PMID 31306736)
- eckol inhibits the reaction [Hydrogen Peroxide results in decreased ATP biosynthetic process], in HeLa Cells (PMID 24700636)
- [Gallic Acid co-treated with gallocatechol co-treated with epigallocatechin gallate co-treated with epicatechin gallate] inhibits the reaction [Hydrogen Peroxide results in decreased ATP biosynthetic process], in Neurons, Cell Line, Tumor (PMID 29061316)
- Hydrogen Peroxide results in decreased ATP biosynthetic process, in HeLa Cells (PMID 24700636)
- Hydrogen Peroxide results in decreased ATP biosynthetic process, in Epithelial Cells, Cells, Cultured (PMID 20616036)
- Hydrogen Peroxide results in decreased ATP biosynthetic process, in Neurons, Cell Line, Tumor (PMID 29061316)
- Hydrogen Peroxide results in decreased ATP biosynthetic process, in Hep G2 Cells (PMID 30316844)
- Hydrogen Peroxide results in decreased ATP biosynthetic process, in Neurons, Cell Line, Tumor, Mitochondria (PMID 31306736)
- kahweol inhibits the reaction [Hydrogen Peroxide results in decreased ATP biosynthetic process], in Neurons, Cell Line, Tumor, Mitochondria (PMID 31306736)
- NFE2L2 protein affects the reaction [kahweol inhibits the reaction [Hydrogen Peroxide results in decreased ATP biosynthetic process]], in Neurons, Cell Line, Tumor, Mitochondria (PMID 31306736)
- Polyphenols inhibits the reaction [Hydrogen Peroxide results in decreased ATP biosynthetic process], in Hep G2 Cells (PMID 30316844)
- zinc protoporphyrin inhibits the reaction [kahweol inhibits the reaction [Hydrogen Peroxide results in decreased ATP biosynthetic process]], in Neurons, Cell Line, Tumor, Mitochondria (PMID 31306736)
- Hydrogen Peroxide results in decreased ATP hydrolysis activity, in Neurons, Cell Line, Tumor, Mitochondria (PMID 31306736)
- kahweol inhibits the reaction [Hydrogen Peroxide results in decreased ATP hydrolysis activity], in Neurons, Cell Line, Tumor, Mitochondria (PMID 31306736)
- Hydrogen Peroxide affects ATP metabolic process, in Liver, Cell Line, Intracellular Space (PMID 35202708)
- [Hydrogen Peroxide affects ATP metabolic process] which results in decreased abundance of Adenosine Triphosphate, in Liver, Cell Line, Intracellular Space (PMID 35202708)
- Hydrogen Peroxide results in increased autophagy, in Placenta, Trophoblasts, Cell Line, Transformed (PMID 34302491)
- [Oxygen deficiency results in decreased base-excision repair] which results in increased susceptibility to Hydrogen Peroxide, in Colon, Cell Line, Tumor (PMID 25030372)
- Hydrogen Peroxide results in decreased C-5 methylation of cytosine, in Neural Stem Cells, Cell Line, Tumor (PMID 27624276)
- [Hydrogen Peroxide results in decreased C-5 methylation of cytosine] which results in decreased abundance of 5-Methylcytosine, in Neural Stem Cells, Cell Line, Tumor (PMID 27624276)
- [Gallic Acid co-treated with gallocatechol co-treated with epigallocatechin gallate co-treated with epicatechin gallate] inhibits the reaction [Hydrogen Peroxide affects calcium ion homeostasis], in Neurons, Cell Line, Tumor (PMID 29061316)
- Hydrogen Peroxide affects calcium ion homeostasis, in Neurons, Cell Line, Tumor (PMID 29061316)
- Hydrogen Peroxide affects carbohydrate metabolic process, in Myocytes, Cardiac, Cell Line, Transformed (PMID 35227738)
- [Hydrogen Peroxide affects carbohydrate metabolic process] which results in increased abundance of arabitol, in Myocytes, Cardiac, Cell Line, Transformed (PMID 35227738)
- [Hydrogen Peroxide affects carbohydrate metabolic process] which results in increased abundance of Dihydroxyacetone, in Myocytes, Cardiac, Cell Line, Transformed (PMID 35227738)
- [Hydrogen Peroxide affects carbohydrate metabolic process] which results in increased abundance of Galactitol, in Myocytes, Cardiac, Cell Line, Transformed (PMID 35227738)
- [Hydrogen Peroxide affects carbohydrate metabolic process] which results in increased abundance of glucose-1-phosphate, in Myocytes, Cardiac, Cell Line, Transformed (PMID 35227738)
- [Hydrogen Peroxide affects carbohydrate metabolic process] which results in increased abundance of mannose-6-phosphate, in Myocytes, Cardiac, Cell Line, Transformed (PMID 35227738)
- [Hydrogen Peroxide affects carbohydrate metabolic process] which results in increased abundance of N-Acetylneuraminic Acid, in Myocytes, Cardiac, Cell Line, Transformed (PMID 35227738)
- [Hydrogen Peroxide affects carbohydrate metabolic process] which results in increased abundance of Ribitol, in Myocytes, Cardiac, Cell Line, Transformed (PMID 35227738)
- [Hydrogen Peroxide affects carbohydrate metabolic process] which results in increased abundance of Sorbitol, in Myocytes, Cardiac, Cell Line, Transformed (PMID 35227738)
- [Hydrogen Peroxide affects carbohydrate metabolic process] which results in increased abundance of Xylitol, in Myocytes, Cardiac, Cell Line, Transformed (PMID 35227738)
- Hydrogen Peroxide affects carboxylic acid metabolic process, in Myocytes, Cardiac, Cell Line, Transformed (PMID 35227738)
- [Hydrogen Peroxide affects carboxylic acid metabolic process] which results in increased abundance of malic acid, in Myocytes, Cardiac, Cell Line, Transformed (PMID 35227738)
- Hydrogen Peroxide affects the reaction [tubeimoside II affects the reaction [TGFB1 protein affects cell-abiotic substrate adhesion]], in Retina, Cell Line, Tumor (PMID 33412154)
- 2-(1,3-benzodioxol-5-yl)-N-(5-methyl-4-(1-(2-methylbenzoyl)-2,3-dihydroindol-5-yl)-1,3-thiazol-2-yl)acetamide affects the reaction [BRD4 protein affects the reaction [Hydrogen Peroxide results in decreased cell chemotaxis]], in Trophoblasts, Cell Line, Transformed (PMID 33094643)
- 3-methyladenine inhibits the reaction [Hydrogen Peroxide results in decreased cell chemotaxis], in Placenta, Cell Line, Transformed (PMID 32043704)
- BRD4 protein affects the reaction [Hydrogen Peroxide results in decreased cell chemotaxis], in Trophoblasts, Cell Line, Transformed (PMID 33094643)
- BRD4 protein promotes the reaction [Hydrogen Peroxide results in decreased cell chemotaxis], in Trophoblasts, Cell Line, Transformed (PMID 33094643)
- Hydrogen Peroxide inhibits the reaction [tubeimoside II inhibits the reaction [TGFB1 protein results in increased cell chemotaxis]], in Retina, Cell Line, Tumor (PMID 33412154)
- Hydrogen Peroxide results in decreased cell chemotaxis, in Placenta, Cell Line, Transformed (PMID 32043704)
- Hydrogen Peroxide results in decreased cell chemotaxis, in Trophoblasts, Cell Line, Transformed (PMID 33094643)
- (+)-JQ1 compound inhibits the reaction [Hydrogen Peroxide results in decreased cell chemotaxis], in Trophoblasts, Cell Line, Transformed (PMID 33094643)
- KEAP1 protein affects the reaction [BRD4 protein affects the reaction [Hydrogen Peroxide results in decreased cell chemotaxis]], in Trophoblasts, Cell Line, Transformed (PMID 33094643)
- KISS1 protein affects the reaction [Hydrogen Peroxide results in decreased cell chemotaxis], in Placenta, Cell Line, Transformed (PMID 32043704)
- Hydrogen Peroxide affects cell cycle, in Cell Line, Tumor, Ovary (PMID 10897038)
- [Hydrogen Peroxide results in increased abundance of Reactive Oxygen Species] which affects cell cycle, in MCF-7 Cells (PMID 24489904)
- [Mimosine results in decreased cell cycle] which results in increased abundance of Hydrogen Peroxide, in HL-60 Cells (PMID 15550384)
- [Mimosine results in decreased cell cycle] which results in increased abundance of Hydrogen Peroxide, in HeLa Cells (PMID 15550384)
- 2-aminoethoxydiphenyl borate inhibits the reaction [Hydrogen Peroxide results in increased cell death], in Neurons, Cell Line, Tumor (PMID 30625984)
- 2-aminoethoxydiphenyl borate inhibits the reaction [TRPM2 protein promotes the reaction [Hydrogen Peroxide results in increased cell death]], in Neurons, Cell Line, Tumor (PMID 30625984)
- 3,4-dihydro-5-(4-(1-piperidinyl)butoxy)-1(2H)-isoquinolinone inhibits the reaction [Hydrogen Peroxide results in increased cell death], in Neurons, Cell Line, Tumor (PMID 30625984)
- 3,4-dihydro-5-(4-(1-piperidinyl)butoxy)-1(2H)-isoquinolinone inhibits the reaction [TRPM2 protein promotes the reaction [Hydrogen Peroxide results in increased cell death]], in Neurons, Cell Line, Tumor (PMID 30625984)
- 3',4'-dihydroxyflavone analog inhibits the reaction [Hydrogen Peroxide results in increased cell death], in Keratinocytes, Cell Line, Transformed (PMID 16014620)
- 3-(indol-3-yl)propionic acid inhibits the reaction [Hydrogen Peroxide results in increased cell death], in Sympathetic Nervous System, Cell Line, Tumor (PMID 10419516)
- 4-hydroxybenzoic acid affects the reaction [Hydrogen Peroxide affects cell death], in Hep G2 Cells (PMID 39389441)
- 4-methyl-N1-(3-phenylpropyl)benzene-1,2-diamine promotes the reaction [Hydrogen Peroxide results in increased cell death], in Prostate, Cell Line, Tumor (PMID 20810208)
- Acetylcysteine inhibits the reaction [Hydrogen Peroxide promotes the reaction [Niclosamide results in increased cell death]], in Lung, Cell Line, Tumor (PMID 24750999)
- Acetylcysteine inhibits the reaction [Hydrogen Peroxide results in increased cell death], in HeLa Cells (PMID 25336634)
- Acetylcysteine inhibits the reaction [Hydrogen Peroxide results in increased cell death], in Stomach, Cell Line, Tumor (PMID 31715134)
- Acetylcysteine inhibits the reaction [XBP1 protein inhibits the reaction [Hydrogen Peroxide results in increased cell death]], in Cell Line, Tumor (PMID 21138464)
- CAT protein inhibits the reaction [Hydrogen Peroxide results in increased cell death], in Cell Line, Tumor (PMID 21138464)
- CAT protein inhibits the reaction [Hydrogen Peroxide results in increased cell death], in Pancreas, Cell Line, Tumor (PMID 26887594)
- Creatine analog inhibits the reaction [Hydrogen Peroxide results in increased cell death], in Neurons, Cell Line, Tumor (PMID 22906069)
- Decitabine affects the reaction [[Hydrogen Peroxide results in increased cellular response to hydrogen peroxide] affects the reaction [Doxorubicin results in increased cell death]], in Kidney, Cell Line, Tumor (PMID 26519223)
- fucoxanthin inhibits the reaction [Hydrogen Peroxide results in increased cell death], in Dermis, Fibroblasts (PMID 27590588)
- HIF1A protein affects the reaction [Hydrogen Peroxide results in increased cell death], in Brain, Cell Line, Tumor (PMID 25108166)
- HSPB1 protein inhibits the reaction [Hydrogen Peroxide results in increased cell death], in Bronchi, Myocytes, Smooth Muscle, Cells, Cultured (PMID 17720870)
- HSPB1 protein mutant form inhibits the reaction [Hydrogen Peroxide results in increased cell death], in Bronchi, Myocytes, Smooth Muscle, Cells, Cultured (PMID 17720870)
- Hydrogen Peroxide affects cell death, in Hep G2 Cells (PMID 39389441)
- Hydrogen Peroxide analog results in increased cell death, in Hep G2 Cells (PMID 29141199)
- Hydrogen Peroxide promotes the reaction [Cadmium affects cell death], in Hep G2 Cells (PMID 23578882)
- Hydrogen Peroxide promotes the reaction [Cadmium affects cell death], in Liver, Cell Line (PMID 23578882)
- Hydrogen Peroxide promotes the reaction [Lead affects cell death], in Hep G2 Cells (PMID 23578882)
- Hydrogen Peroxide promotes the reaction [Lead affects cell death], in Liver, Cell Line (PMID 23578882)
- Hydrogen Peroxide promotes the reaction [Mercury affects cell death], in Hep G2 Cells (PMID 23578882)
- Hydrogen Peroxide promotes the reaction [Mercury affects cell death], in Liver, Cell Line (PMID 23578882)
- Hydrogen Peroxide promotes the reaction [Niclosamide results in increased cell death], in Lung, Cell Line, Tumor (PMID 24750999)
- Hydrogen Peroxide results in increased cell death, in Retina, Epithelial Cells, Tumor Cells, Cultured (PMID 18835041)
- Hydrogen Peroxide results in increased cell death, in Neurons, Cell Line, Tumor (PMID 22906069, 30625984)
- Hydrogen Peroxide results in increased cell death, in Bronchi, Myocytes, Smooth Muscle, Cells, Cultured (PMID 17720870)
- Hydrogen Peroxide results in increased cell death, in Prostate, Cell Line, Tumor (PMID 20810208)
- Hydrogen Peroxide results in increased cell death, in Amnion, Epithelial Cells, Cells, Cultured (PMID 21269327)
- Hydrogen Peroxide results in increased cell death, in Sympathetic Nervous System, Cell Line, Tumor (PMID 10419516, 9551854)
- Hydrogen Peroxide results in increased cell death, in Cell Line, Tumor (PMID 21138464, 27133439)
- Hydrogen Peroxide results in increased cell death, in Pancreas, Cell Line, Tumor (PMID 26887594)
- Hydrogen Peroxide results in increased cell death, in HeLa Cells (PMID 25336634)
- Hydrogen Peroxide results in increased cell death, in Adipose Tissue, Mesenchymal Stem Cells (PMID 26482937)
- Hydrogen Peroxide results in increased cell death, in Epithelium, Cell Line, Transformed (PMID 11815240)
- Hydrogen Peroxide results in increased cell death, in Lung, Cell Line, Transformed (PMID 10986477)
- Hydrogen Peroxide results in increased cell death, in Lung, Cell Line, Tumor (PMID 10986477)
- Hydrogen Peroxide results in increased cell death, in Brain, Cell Line, Tumor (PMID 25108166)
- Hydrogen Peroxide results in increased cell death, in Keratinocytes, Cell Line, Transformed (PMID 16014620)
- Hydrogen Peroxide results in increased cell death, in Eye, Trabecular Meshwork, Cell Line, Transformed (PMID 21051700)
- Hydrogen Peroxide results in increased cell death, in Retinal Pigment Epithelium, Cell Line, Transformed (PMID 29687528)
- Hydrogen Peroxide results in increased cell death, in Dermis, Fibroblasts (PMID 27590588)
- Hydrogen Peroxide results in increased cell death, in Retinal Pigment Epithelium, Cell Line (PMID 29274434)
- Hydrogen Peroxide results in increased cell death, in MCF-7 Cells (PMID 26059411)
- Hydrogen Peroxide results in increased cell death, in Breast, Cell Line, Tumor (PMID 26059411)
- Hydrogen Peroxide results in increased cell death, in Epithelium, Cell Line (PMID 26059411)
- Hydrogen Peroxide results in increased cell death, in Stomach, Cell Line, Tumor (PMID 31715134)
- Hydrogen Peroxide results in increased cell death, in Odontoblasts, Cell Line (PMID 33248029)
- Hydrogen Peroxide results in increased cell death, in Human Umbilical Vein Endothelial Cells (PMID 28214884)
- [Hydrogen Peroxide results in increased cellular response to hydrogen peroxide] affects the reaction [Cisplatin results in increased cell death], in Kidney, Cell Line, Tumor (PMID 26519223)
- [Hydrogen Peroxide results in increased cellular response to hydrogen peroxide] affects the reaction [Doxorubicin results in increased cell death], in Kidney, Cell Line, Tumor (PMID 26519223)
- (isonicotinic acid (2-(4,4,5,5-tetramethyl-(1,3,2)dioxaborolan-2-yl)benzylidene)hydrazide) inhibits the reaction [Hydrogen Peroxide results in increased cell death], in Retina, Epithelial Cells, Tumor Cells, Cultured (PMID 18835041)
- Melatonin inhibits the reaction [Hydrogen Peroxide results in increased cell death], in Amnion, Epithelial Cells, Cells, Cultured (PMID 21269327)
- N-acetylserotonin inhibits the reaction [Hydrogen Peroxide results in increased cell death], in Sympathetic Nervous System, Cell Line, Tumor (PMID 9551854)
- naringin inhibits the reaction [Hydrogen Peroxide results in increased cell death], in Adipose Tissue, Mesenchymal Stem Cells (PMID 26482937)
- nobiletin inhibits the reaction [Hydrogen Peroxide results in increased cell death], in Retinal Pigment Epithelium, Cell Line, Transformed (PMID 29687528)
- N-(oxo-5,6-dihydrophenanthridin-2-yl)-N,N-dimethylacetamide hydrochloride inhibits the reaction [Hydrogen Peroxide results in increased cell death], in Neurons, Cell Line, Tumor (PMID 30625984)
- N-(oxo-5,6-dihydrophenanthridin-2-yl)-N,N-dimethylacetamide hydrochloride inhibits the reaction [TRPM2 protein promotes the reaction [Hydrogen Peroxide results in increased cell death]], in Neurons, Cell Line, Tumor (PMID 30625984)
- PARP1 protein affects the reaction [Hydrogen Peroxide results in increased cell death], in Lung, Cell Line, Transformed (PMID 10986477)
- PARP1 protein affects the reaction [Hydrogen Peroxide results in increased cell death], in Lung, Cell Line, Tumor (PMID 10986477)
- Phosphoenolpyruvate inhibits the reaction [Hydrogen Peroxide results in increased cell death], in Neurons, Cell Line, Tumor (PMID 22906069)
- Quercetin inhibits the reaction [Hydrogen Peroxide results in increased cell death], in Brain, Cell Line, Tumor (PMID 25108166)
- Quercetin inhibits the reaction [Hydrogen Peroxide results in increased cell death], in Eye, Trabecular Meshwork, Cell Line, Transformed (PMID 21051700)
- Saponins inhibits the reaction [Hydrogen Peroxide results in increased cell death], in Retinal Pigment Epithelium, Cell Line (PMID 29274434)
- [SNCA protein affects the susceptibility to Hydrogen Peroxide] which results in increased cell death, in HEK293 Cells (PMID 22319455)
- TRAP1 protein inhibits the reaction [[SNCA protein affects the susceptibility to Hydrogen Peroxide] which results in increased cell death], in HEK293 Cells (PMID 22319455)
- TRPM2 protein promotes the reaction [Hydrogen Peroxide results in increased cell death], in Neurons, Cell Line, Tumor (PMID 30625984)
- [TRPM2 protein results in increased susceptibility to Hydrogen Peroxide] which results in increased cell death, in Neurons, Cell Line, Tumor (PMID 30625984)
- TRPM4 protein affects the reaction [Hydrogen Peroxide results in increased cell death], in Human Umbilical Vein Endothelial Cells (PMID 28214884)
- Vitamin K 3 analog promotes the reaction [Hydrogen Peroxide results in increased cell death], in Hep G2 Cells (PMID 29141199)
- XBP1 protein inhibits the reaction [Hydrogen Peroxide results in increased cell death], in Cell Line, Tumor (PMID 21138464)
- Hydrogen Peroxide results in increased cell death in response to hydrogen peroxide, in HEK293 Cells (PMID 28098360)
- morroniside inhibits the reaction [Hydrogen Peroxide results in increased cell death in response to hydrogen peroxide], in HEK293 Cells (PMID 28098360)
- 2-(4-aminophenyl)-1,3,2-dithiarsinane analog promotes the reaction [Hydrogen Peroxide results in decreased cell growth], in HL-60 Cells (PMID 29150332)
- 2-(4-morpholinyl)-8-phenyl-4H-1-benzopyran-4-one inhibits the reaction [nobiletin inhibits the reaction [Hydrogen Peroxide results in decreased cell growth]], in Retinal Pigment Epithelium, Cell Line, Transformed (PMID 29687528)
- [Amitrole results in increased susceptibility to Hydrogen Peroxide] which results in decreased cell growth, in MCF-7 Cells (PMID 29467594)
- Butylated Hydroxyanisole inhibits the reaction [Hydrogen Peroxide results in decreased cell growth], in Lung, Cell Line, Tumor (PMID 29486183)
- ferrostatin-1 inhibits the reaction [Hydrogen Peroxide promotes the reaction [[Paraquat co-treated with Maneb] results in decreased cell growth]], in Dopaminergic Neurons, Cell Line, Tumor (PMID 30797899)
- Hydrogen Peroxide affects the reaction [HSF1 protein affects cell growth], in MCF-7 Cells (PMID 30309986)
- [Hydrogen Peroxide co-treated with Tretinoin] results in decreased cell growth, in MCF-7 Cells (PMID 30309986)
- Hydrogen Peroxide promotes the reaction [2-(4-aminophenyl)-1,3,2-dithiarsinane analog results in decreased cell growth], in HL-60 Cells (PMID 29150332)
- Hydrogen Peroxide promotes the reaction [[Paraquat co-treated with Maneb] results in decreased cell growth], in Dopaminergic Neurons, Cell Line, Tumor (PMID 30797899)
- Hydrogen Peroxide promotes the reaction [Tretinoin affects the reaction [HSF1 protein affects cell growth]], in MCF-7 Cells (PMID 30309986)
- Hydrogen Peroxide results in decreased cell growth, in Lung, Epithelial Cells, Cell Line (PMID 29486183)
- Hydrogen Peroxide results in decreased cell growth, in Lung, Cell Line, Tumor (PMID 29486183)
- Hydrogen Peroxide results in decreased cell growth, in Retinal Pigment Epithelium, Cell Line, Transformed (PMID 29687528)
- Hydrogen Peroxide results in decreased cell growth, in Hep G2 Cells (PMID 30316844, 30572915)
- Hydrogen Peroxide results in decreased cell growth, in HL-60 Cells (PMID 29150332)
- Hydrogen Peroxide results in decreased cell growth, in Liver, Cell Line, Tumor (PMID 30572915)
- nobiletin inhibits the reaction [Hydrogen Peroxide results in decreased cell growth], in Retinal Pigment Epithelium, Cell Line, Transformed (PMID 29687528)
- Polyphenols inhibits the reaction [Hydrogen Peroxide results in decreased cell growth], in Hep G2 Cells (PMID 30316844)
- Tretinoin promotes the reaction [Hydrogen Peroxide affects the reaction [HSF1 protein affects cell growth]], in MCF-7 Cells (PMID 30309986)
- YWHAH protein inhibits the reaction [Hydrogen Peroxide results in decreased cell growth], in Liver, Cell Line, Tumor (PMID 30572915)
- YWHAH protein inhibits the reaction [Hydrogen Peroxide results in decreased cell growth], in Hep G2 Cells (PMID 30572915)
- 9-phenanthrol inhibits the reaction [Hydrogen Peroxide results in increased cell migration], in Human Umbilical Vein Endothelial Cells (PMID 28214884)
- Hydrogen Peroxide inhibits the reaction [tubeimoside II inhibits the reaction [TGFB1 protein results in increased cell migration]], in Retina, Cell Line, Tumor (PMID 33412154)
- Hydrogen Peroxide results in decreased cell migration, in Bone Marrow, Mesenchymal Stem Cells (PMID 33491125)
- Hydrogen Peroxide results in increased cell migration, in Human Umbilical Vein Endothelial Cells (PMID 28214884)
- 3-methyladenine inhibits the reaction [gingerol inhibits the reaction [Hydrogen Peroxide results in decreased cell population proliferation]], in Human Umbilical Vein Endothelial Cells (PMID 27451028)
- Acetylcysteine inhibits the reaction [Hydrogen Peroxide results in decreased cell population proliferation], in Bone Marrow, Stromal Cells, Cells, Cultured (PMID 25130202)
- Acetylcysteine inhibits the reaction [Hydrogen Peroxide results in decreased cell population proliferation], in Brain, Cell Line, Tumor (PMID 23033007)
- Acetylcysteine inhibits the reaction [Hydrogen Peroxide results in increased cell population proliferation], in Pulmonary Artery, Muscle, Smooth, Cells, Cultured (PMID 24337227)
- BRD4 mutant form inhibits the reaction [Hydrogen Peroxide results in decreased cell population proliferation], in Lung, Cell Line (PMID 24763052)
- Chloroquine promotes the reaction [Hydrogen Peroxide promotes the reaction [[ferric ammonium citrate results in increased abundance of Iron] which results in decreased cell population proliferation]], in Endometrium, Stromal Cells, Cells, Cultured (PMID 34826546)
- Decitabine affects the reaction [[Hydrogen Peroxide results in increased cellular response to hydrogen peroxide] affects the reaction [Doxorubicin results in decreased cell population proliferation]], in Kidney, Cell Line, Tumor (PMID 26519223)
- Ditiocarb inhibits the reaction [eckol inhibits the reaction [Hydrogen Peroxide results in decreased cell population proliferation]], in HeLa Cells (PMID 24700636)
- eckol inhibits the reaction [Hydrogen Peroxide results in decreased cell population proliferation], in HeLa Cells (PMID 24700636)
- EUK-134 inhibits the reaction [Hydrogen Peroxide results in decreased cell population proliferation], in Brain, Cell Line, Tumor (PMID 25005833)
- gingerol inhibits the reaction [Hydrogen Peroxide results in decreased cell population proliferation], in Human Umbilical Vein Endothelial Cells (PMID 27451028)
- HIF1A protein affects the reaction [Hydrogen Peroxide results in decreased cell population proliferation], in Brain, Cell Line, Tumor (PMID 25108166)
- Hydrogen Peroxide promotes the reaction [[ferric ammonium citrate results in increased abundance of Iron] which results in decreased cell population proliferation], in Endometrium, Stromal Cells, Cells, Cultured (PMID 34826546)
- Hydrogen Peroxide promotes the reaction [[TVB-3664 co-treated with trametinib] results in decreased cell population proliferation], in Melanocytes, Cell Line, Tumor (PMID 37072838)
- Hydrogen Peroxide promotes the reaction [[TVB-3664 co-treated with Vemurafenib] results in decreased cell population proliferation], in Melanocytes, Cell Line, Tumor (PMID 37072838)
- Hydrogen Peroxide results in decreased cell population proliferation, in Aorta, Endothelial Cells, Cells, Cultured (PMID 15212121)
- Hydrogen Peroxide results in decreased cell population proliferation, in Hep G2 Cells (PMID 24211421)
- Hydrogen Peroxide results in decreased cell population proliferation, in Human Umbilical Vein Endothelial Cells (PMID 23329528, 27451028)
- Hydrogen Peroxide results in decreased cell population proliferation, in Bone Marrow, Stromal Cells, Cells, Cultured (PMID 25130202)
- Hydrogen Peroxide results in decreased cell population proliferation, in Neuroglia, Cell Line, Tumor (PMID 24866057)
- Hydrogen Peroxide results in decreased cell population proliferation, in Stomach, Cell Line, Tumor (PMID 25972194)
- Hydrogen Peroxide results in decreased cell population proliferation, in Brain, Cell Line, Tumor (PMID 23033007, 25005833, 25108166)
- Hydrogen Peroxide results in decreased cell population proliferation, in HeLa Cells (PMID 24700636)
- Hydrogen Peroxide results in decreased cell population proliferation, in Lung, Cell Line (PMID 24763052)
- Hydrogen Peroxide results in decreased cell population proliferation, in Bronchi, Epithelial Cells, Cell Line, Transformed (PMID 26340163)
- Hydrogen Peroxide results in decreased cell population proliferation, in Adipose Tissue, Mesenchymal Stem Cells (PMID 27049278)
- [Hydrogen Peroxide results in increased abundance of Reactive Oxygen Species] which results in decreased cell population proliferation, in MCF-7 Cells (PMID 24489904)
- Hydrogen Peroxide results in increased cell population proliferation, in Pulmonary Artery, Muscle, Smooth, Cells, Cultured (PMID 24337227)
- Hydrogen Peroxide results in increased cell population proliferation, in Amniotic Fluid, Cells, Cultured (PMID 24717318)
- [Hydrogen Peroxide results in increased cellular response to hydrogen peroxide] affects the reaction [Doxorubicin results in decreased cell population proliferation], in Kidney, Cell Line, Tumor (PMID 26519223)
- IDH3A protein inhibits the reaction [Hydrogen Peroxide results in decreased cell population proliferation], in Hep G2 Cells (PMID 24211421)
- (+)-JQ1 compound inhibits the reaction [Hydrogen Peroxide results in decreased cell population proliferation], in Lung, Cell Line (PMID 24763052)
- MIRLET7G mRNA promotes the reaction [Hydrogen Peroxide results in decreased cell population proliferation], in Stomach, Cell Line, Tumor (PMID 25972194)
- myricitrin inhibits the reaction [Hydrogen Peroxide results in decreased cell population proliferation], in Bone Marrow, Stromal Cells, Cells, Cultured (PMID 25130202)
- Quercetin inhibits the reaction [Hydrogen Peroxide results in decreased cell population proliferation], in Brain, Cell Line, Tumor (PMID 25108166)
- Resveratrol inhibits the reaction [Hydrogen Peroxide results in decreased cell population proliferation], in Human Umbilical Vein Endothelial Cells (PMID 23329528)
- Resveratrol inhibits the reaction [Hydrogen Peroxide results in decreased cell population proliferation], in Adipose Tissue, Mesenchymal Stem Cells (PMID 27049278)
- SOD2 mutant form inhibits the reaction [eckol inhibits the reaction [Hydrogen Peroxide results in decreased cell population proliferation]], in HeLa Cells (PMID 24700636)
- Acetylcysteine inhibits the reaction [Hydrogen Peroxide results in decreased cell redox homeostasis], in Neural Stem Cells, Cell Line, Tumor (PMID 27624276)
- Calcium deficiency promotes the reaction [Hydrogen Peroxide results in decreased cell redox homeostasis], in Erythrocytes (PMID 29803841)
- Glutathione inhibits the reaction [Hydrogen Peroxide results in decreased cell redox homeostasis], in Neural Stem Cells, Cell Line, Tumor (PMID 27624276)
- Hydrogen Peroxide results in decreased cell redox homeostasis, in Erythrocytes (PMID 29803841)
- Hydrogen Peroxide results in decreased cell redox homeostasis, in Neural Stem Cells, Cell Line, Tumor (PMID 27624276)
- Hydrogen Peroxide results in decreased cell redox homeostasis, in A549 Cells (PMID 27842206)
- Hydrogen Peroxide results in decreased cell redox homeostasis, in Human Umbilical Vein Endothelial Cells (PMID 37640247)
